Pathway figure: Formaldehyde-responsive miRNAs predicted to modulate MAM-associated genes in the brains of Mgmt−/− mice
Paper: Unraveling 50-Year-Old Clues Linking Neurodegeneration and Cancer to Cycad Toxins: Are microRNAs Common Mediators?. Peter Spencer, et al. Front Genet. 2012;3:192. PMC3460211, F3
Candidate Homo sapiens genes, from OCR of the figure and alias matching: EPHA4, TXNIP, CAMK2D, RFC1, GNPDA2, GRM5, NTS

Caption: Formaldehyde-responsive miRNAs predicted to modulate MAM-associated genes in the brains of Mgmt−/− mice. These include miR-17-5p and miR-181d, which regulate genes involved in tumor suppression, DNA repair, amyloid deposition, and glutamatergic and dopaminergic neurotransmission. MiR-17-5p regulates the expression of EPHA4, GNPDA2, and TXNIP. There is a large brain-related literature on the gene encoding ephrin type-A receptor 4 (EPHA4) which, in the hippocampus, is located in the neuropil layers of CA1, CA3, and dentate gyrus. EPHA4 is involved in axonal development, maturation, targeting, and synapse formation (Tremblay et al., ; Clifford et al., ). Inhibition of EPHA4 signaling reduces apoptosis in hippocampal CA1 neurons and is involved in the γ-secretase pathway, which processes APP to the extracellular amyloid deposits that characterize AD, ALS-PDC, and other tauopathies (Inoue et al., ). EphA4 and EphB2 receptors were reduced in the hippocampus before the development of impaired object recognition and spatial memory in an AD mouse model of cognitive decline that overexpresses human APP protein (Simón et al., ). Literature on the gene coding for glucosamine-6-phosphate deaminase 2 (2-amino-2-deoxy-d-glucose 6-phosphate; GNPDA2) is primarily related to obesity; the gene is downregulated in the hypothalamus in rats on a high fat diet (Gutierrez-Aguilar et al., ). The gene encoding thioredoxin-interacting protein (TXNIP) is a molecular nutrient sensor important in the regulation of energy metabolism and also involved in obesity (Blouet and Schwartz, ). Blockade of the NMDA receptor upregulates TXNIPin vivo and in vitro, where it binds thioredoxin and promotes vulnerability to oxidative damage (Martel et al., ). Transcriptional expression of both TXNIP and TP53 is upregulated in Cockayne syndrome, a human premature aging and dementing disorder (without amyloid deposition) associated with neurological and developmental abnormalities, and caused by mutations mainly in the CS group B gene (ERCC6, excision repair cross-complementing rodent repair deficiency 6; de Sousa Andrade et al., ). MiR-181d regulates the expression of CAMK2D, GRM5, NTS, and RFC1. The gene coding for DNA replication factor-1 (RFC1) is involved in DNA replication and repair, which would be expected following either MAM- or formaldehyde-induced DNA lesions. Neurotensin (NT) is a brain and gastrointestinal peptide that acts on G-coupled and transmembrane receptors that modulate dopaminergic transmission in brain pathways, notably the nigrostriatal pathway that degenerates in PD. Interactions may exist between NT receptor subtype 1 (NTS1) and dopamine D2 or NMDA receptors, such that NT-induced amplification of the latter may be involved in neurodegeneration (Tanganelli et al., ). GRM5 codes for the metabotropic glutamate receptor 5, one of the neuronal synaptic receptors that responds to the brain’s major excitatory transmitter glutamate. This activates a G-protein-coupled response that activates a phosphatidylinositol-calcium second messenger system and generates a calcium-activated chloride current. GRM5 is upregulated following repeated exposure to glutamate in vitro (Kawaai et al., ), downregulated in schizophrenia (Choi et al., ) and most probably involved in a host of degenerative disorders. MiR-181d also regulates the expression of calcium/calmodulin-dependent protein kinase II delta (CAMK2D).
